Csgalnact1 (MGI:MGI:2442354)
GO-CAM causal activity model. Organism: Mus musculus.

Annotated activities:
- Csgalnact1 acts causally upstream of or within chondroitin sulfate proteoglycan metabolic process [mutant phenotype: PMID 20812917]
- Csgalnact1 acts causally upstream of or within chondroitin sulfate proteoglycan metabolic process (occurs in cartilage) [mutant phenotype: PMID 21148564]
- Csgalnact1 acts causally upstream of or within extracellular matrix organization (occurs in cartilage) [mutant phenotype: PMID 21148564]
- Csgalnact1 acts causally upstream of or within endochondral ossification (occurs in humerus) [mutant phenotype: PMID 21148564]
- Csgalnact1 acts causally upstream of or within cartilage development (results in development of cartilage) [mutant phenotype: PMID 20812917]